Pathway figure: NF‐KB signaling in inflammation and cancer
Paper: NF‐κB signaling in inflammation and cancer. Tao Zhang, et al. MedComm (2020). 2021 Dec;2(4):618-653. PMC8706767, F2
Automatic matches of the figure's words to Homo sapiens gene names (unchecked): MALT1, BCL10, TRAF6, TAB2, TAB3, CYLD, MYD88, IRAK1, IRAK4, TRADD, TRAF2, RELB, OTUD7B, TRAF3, TBK1
Automatic matches of the figure's words to Mus musculus gene names (unchecked): Malt1, Bcl10, Traf6, Tab2, Tab3, Cyld, Tlf, Myd88, Irak1, Irak4, Tradd, Traf2, Rip, Relb, Otud7b, Traf3, baf, Tbk1

Caption: Activation of canonical and noncanonical NF‐κB pathways. In the canonical NF‐κB pathway, protein kinase C‐θ recruits Bcl10 and membrane‐associated lymphoid tissue 1 (MALT1) to form a CARD‐containing MAGUK protein 1 (CARMA1)/Bcl10/membrane‐associated lymphoid tissue (MALT) 1 complex after T‐cell receptor stimulation. TRAF6 is recruited by MALT1, which mediates the ubiquitination of itself and Bcl10 and further activates TAK1. TAK1 phosphorylates and activates IKKβ to induce phosphorylation and degradation of IκBα. After IκBα is degraded, free NF‐κB enter the nucleus to drive target gene transcription. TRADD, the interacting E3 ubiquitin ligases cellular inhibitor of apoptosis (cIAP) 1/2, TRAF2/5, and protein kinase RIP are recruited by tumor necrosis factor receptor (TNFR) stimulation. RIP is then ubiquitinated and recruited to form the TAK1‐IKK complex, which induces NF‐κB activation. Under the stimulation of Toll‐like receptor and interleukin‐1 (IL‐1), myeloid differentiation primary response 88 (MyD88)‐dependent signal transduction induces the recruitment of IRAK1/4 and TRAF6 to activate TAK1‐IKK complex, which then activates NF‐κB. In the noncanonical NF‐κB pathway, specific subsets of the TNFR superfamily are engaged with their ligands to induce the recruitment of TRAF2/3‐cIAP. After TRAF3 is ubiquitinated and degraded, NF‐κB‐induced kinase accumulates in the cytoplasm and then binds to IKKα, mediating p100 phosphorylation and ubiquitination‐dependent processing to produce p52/RelB heterodimers. In these processes, A20, cylindromatosis, and Otud7b play important roles in inhibiting ubiquitination of key molecules of NF‐κB pathways
